# cytochrome P450 family 716 subfamily A14
KEGG ortholog K20664
Symbol: CYP716A14
EC: 1.14.-.-

[Functional classification]
- KEGG Orthology (KO) > Brite Hierarchies > Protein families: metabolism > Cytochrome P450
- Cytochrome P450 > Cytochrome P450, plant type > CYP716 family

[References]
- Moses T et al. OSC2 and CYP716A14v2 catalyze the biosynthesis of triterpenoids for the cuticle of aerial organs of Artemisia annua. Plant Cell 27:286-301 (2015) PMID:25576188
